Drug: Levobupivacaine hydrochloride (JAN/USAN)
KEGG drug D01287
Also called: Chirocaine (TN)

Properties:
- Formula: C18H28N2O. HCl
- Exact mass: 324.1968
- Mol weight: 324.89

Efficacy:
- Anesthetic (local), Analgesic

Targets:
- SCN1A
- SCN2A
- SCN3A
- SCN4A
- SCN5A
- SCN8A
- SCN9A
- SCN10A
- SCN11A

Pathways of the targets:
- Dopaminergic synapse (hsa04728)

Metabolism:
- Enzyme: CYP3A4, CYP1A2

Class:
- Neuropsychiatric agent
- DG02030  Anesthetics
- DG01675  Local anesthetic
- DG01673  Amide type local anesthetic
- Metabolizing enzyme substrate
- DG01892  CYP1A2 substrate
- DG01633  CYP3A/CYP3A4 substrate
- DG02913  CYP3A4 substrate

Classification:
- Anatomical Therapeutic Chemical (ATC) classification > N NERVOUS SYSTEM > N01 ANESTHETICS > N01B ANESTHETICS, LOCAL > N01BB Amides > N01BB10 Levobupivacaine
- Therapeutic category of drugs in Japan > 1  Agents affecting nervous system and sensory organs > 12  Agents affecting peripheral nervous system > 121  Local anesthetics > 1214  Xylidines
- Drug groups > Neuropsychiatric agent > DG02030  Anesthetics > DG01675  Local anesthetic > DG01673  Amide type local anesthetic > DG00807  Levobupivacaine
- Drug groups > Metabolizing enzyme substrate > DG01892  CYP1A2 substrate > DG00807  Levobupivacaine
- Drug groups > Metabolizing enzyme substrate > DG01633  CYP3A/CYP3A4 substrate > DG02913  CYP3A4 substrate > DG00807  Levobupivacaine
- Target-based classification of drugs > Ion channels > Voltage-gated ion channels > Sodium channels > SCN1A
- Target-based classification of drugs > Ion channels > Voltage-gated ion channels > Sodium channels > SCN2A
- Target-based classification of drugs > Ion channels > Voltage-gated ion channels > Sodium channels > SCN3A
- Target-based classification of drugs > Ion channels > Voltage-gated ion channels > Sodium channels > SCN4A
- Target-based classification of drugs > Ion channels > Voltage-gated ion channels > Sodium channels > SCN5A
- Target-based classification of drugs > Ion channels > Voltage-gated ion channels > Sodium channels > SCN8A
- Target-based classification of drugs > Ion channels > Voltage-gated ion channels > Sodium channels > SCN9A
- Target-based classification of drugs > Ion channels > Voltage-gated ion channels > Sodium channels > SCN10A
- Target-based classification of drugs > Ion channels > Voltage-gated ion channels > Sodium channels > SCN11A
- New drug approvals in Japan [br08318.html] > Drugs with new active ingredients
- Drug metabolizing enzymes and transporters [br08309.html] > Drug metabolizing enzymes

Comment:
- Therapeutic category: 1214
- ATC code: N01BB10
- Chemical structure group: DG00807
- Product (DG00807): D01287<JP>

Cross-references:
- CAS: 27262-48-2
- PubChem: 7848350
- ChEBI: 31772
- LigandBox: D01287
